amfra (ZFIN:ZDB-GENE-040426-2190)
GO-CAM causal activity model. Organism: Danio rerio.

Annotated activities:
- amfra acts causally upstream of or within response to endoplasmic reticulum stress [PMID 25064675]
- amfra acts causally upstream of or within protein polyubiquitination [PMID 25064675]
- amfra has ubiquitin protein ligase activity [PMID 25064675]
Other statements:
- amfra (located in endoplasmic reticulum) [PMID 25064675]